2-hydroxychavicol
Homo sapiens, Comparative Toxicogenomics Database, MeSH C051268

2-hydroxychavicol results in increased expression of mRNA:
- CHST5, CHST6, CHST7, GSTT2, HAT1, TPMT (PMID 15331132)
- PTGS2 (PMID 12969226)

2-hydroxychavicol results in increased expression of protein:
- PTGS2 (PMID 12969226)

Interactions in context:
- [CYP2D6 protein results in increased metabolism of Eugenol] which results in increased abundance of 2-hydroxychavicol (PMID 15576237)
